The Whipworm Stichosome Porin (WSP) Family (TC 1.C.15)

Transporter Classification Database family. Class 1: Channels/Pores; subclass 1.C: Pore-Forming Toxins (Proteins and Peptides).

The human parasitic nematode, Trichuris trichiura (whipworm), infects about 20% of the world''s population, causing growth defects and impaired cognition. T. muris is the equivalent mouse parasite. A characteristic stichosome encloses much of the worm, and the major protein of stichosome extracts is WSP, a protein of 40-100 kDa which is capable of inducing pores in planar lipid bilayers. It consists of 9 (TT50) to 17 (TT95) tandemly arranged domains of 50-51 amino acyl residues in which cysteine spacing is highly conserved. This domain is called the ''WAP-type'' four disulfide core domain. These repeats are found in a variety of proteins including the ovulatory protein-2 precursor (gbU67854) and secretory leukocyte protease inhibitor (spP97430). There is an N-terminal 23 hydrophobic amino acid signal sequence used for secretion. Maintenance of attachment to the host gut requires continual invasion of new epithelia due to continuous sloughing of the gut wall. WSP appears to facilitate attachment and maintenance of the parasite in the gut, presumably by facilitating transport of small molecules (ions) across the epithelial membrane.